Reaction: [beta-D-GlcA-(1->4)-2-O-Ac-beta-D-GlcA-(1->4)-beta-D-Glc-(1->4)-[3-O-3-O-(CH3CH(OH)CH2C(O))-4,6-CH3(COO-)C-beta-D-Gal-(1->4)-beta-D-Glc-(1->4)-beta-D-Glc-(1->4)-beta-D-Glc-(1->6)]-2(or3)-O-Ac-alpha-D-Glc-(1->6)]n (MNXM731479) + phosphoenolpyruvate (MNXM73) = [beta-D-GlcA-(1->4)-2-O-Ac-beta-D-GlcA-(1->4)-beta-D-Glc-(1->4)-[3-O-3-O-(CH3CH(OH)CH2C(O))-4,6-CH3(COO-)C-beta-D-Gal-1->3)-4,6-CH3(COO-)C-beta-D-Glc-(1->4)-beta-D-Glc-(1->4)-beta-D-Glc-(1->6)]-2(or3)-O-Ac-alpha-D-Glc-(1->6)]n (MNXM731481) + phosphate (MNXM9)
Mass and charge balanced.
Compounds:
- [beta-D-GlcA-(1->4)-2-O-Ac-beta-D-GlcA-(1->4)-beta-D-Glc-(1->4)-[3-O-3-O-(CH3CH(OH)CH2C(O))-4,6-CH3(COO-)C-beta-D-Gal-(1->4)-beta-D-Glc-(1->4)-beta-D-Glc-(1->4)-beta-D-Glc-(1->6)]-2(or3)-O-Ac-alpha-D-Glc-(1->6)]n (MNXM731479; metacycM:CPD-13838), C59H85O49*2, charge -3, SMILES [*]O[C@H]1O[C@H](CO[C@@H]2O[C@H](CO)[C@@H](O[C@@H]3O[C@H](CO)[C@@H](O[C@@H]4O[C@H](CO)[C@@H](O)[C@H](O[C@@H]5O[C@@H]6COC(C)(C(=O)[O-])O[C@@H]6[C@H](OC(=O)CC(C)O)[C@H]5O)[C@H]4O)[C@H](O)[C@H]3O)[C@H](O)[C@H]2O)[C@@H](O[C@@H]2O[C@H](CO)[C@@H](O[C@@H]3O[C@H](C(=O)[O-])[C@@H](O[C@@H]4O[C@H](C(=O)[O-])[C@@H](O[*])[C@H](O)[C@H]4O)[C@H](O)[C@H]3OC(C)=O)[C@H](O)[C@H]2O)[C@H](O)[C@H]1OC(C)=O
- phosphoenolpyruvate (MNXM73; chebi:58702), C3H2O6P, charge -3, SMILES C=C(OP(=O)([O-])[O-])C(=O)[O-]
- [beta-D-GlcA-(1->4)-2-O-Ac-beta-D-GlcA-(1->4)-beta-D-Glc-(1->4)-[3-O-3-O-(CH3CH(OH)CH2C(O))-4,6-CH3(COO-)C-beta-D-Gal-1->3)-4,6-CH3(COO-)C-beta-D-Glc-(1->4)-beta-D-Glc-(1->4)-beta-D-Glc-(1->6)]-2(or3)-O-Ac-alpha-D-Glc-(1->6)]n (MNXM731481; metacycM:CPD-13840), C62H86O51*2, charge -4, SMILES [*]O[C@H]1O[C@H](CO[C@@H]2O[C@H](CO)[C@@H](O[C@@H]3O[C@H](CO)[C@@H](O[C@@H]4O[C@@H]5COC(C)(C(=O)[O-])O[C@H]5[C@H](O[C@@H]5O[C@@H]6COC(C)(C(=O)[O-])O[C@@H]6[C@H](OC(=O)CC(C)O)[C@H]5O)[C@H]4O)[C@H](O)[C@H]3O)[C@H](O)[C@H]2O)[C@@H](O[C@@H]2O[C@H](CO)[C@@H](O[C@@H]3O[C@H](C(=O)[O-])[C@@H](O[C@@H]4O[C@H](C(=O)[O-])[C@@H](O[*])[C@H](O)[C@H]4O)[C@H](O)[C@H]3OC(C)=O)[C@H](O)[C@H]2O)[C@H](O)[C@H]1OC(C)=O
- phosphate (MNXM9; chebi:43474), HO4P, charge -2, SMILES [H]OP(=O)([O-])[O-]

The same reaction in each source database:
- MetaCyc: [beta-D-GlcA-(1->4)-2-O-Ac-beta-D-GlcA-(1->4)-beta-D-Glc-(1->4)-[3-O-3-O-(CH3CH(OH)CH2C(O))-4,6-CH3(COO-)C-beta-D-Gal-(1->4)-beta-D-Glc-(1->4)-beta-D-Glc-(1->4)-beta-D-Glc-(1->6)]-2(or3)-O-Ac-alpha-D-Glc-(1->6)]n + phosphoenolpyruvate => [beta-D-GlcA-(1->4)-2-O-Ac-beta-D-GlcA-(1->4)-beta-D-Glc-(1->4)-[3-O-3-O-(CH3CH(OH)CH2C(O))-4,6-CH3(COO-)C-beta-D-Gal-1->3)-4,6-CH3(COO-)C-beta-D-Glc-(1->4)-beta-D-Glc-(1->4)-beta-D-Glc-(1->6)]-2(or3)-O-Ac-alpha-D-Glc-(1->6)]n + phosphate

Names: Rhizobium leguminosarum exopolysaccharide glucosyl ketal-pyruvate-transferase
EC numbers: 2.5.1.98 (Rhizobium leguminosarum exopolysaccharide glucosyl ketal-pyruvate-transferase)
Source identifiers: MetaCyc RXN-12809
MetaNetX MNXR117759
